Organism: Mus musculus
Source: iPTMnet
Note: the organism is that of the substrates

Substrates (phosphorylation sites) (3):
- Mapk11 (mitogen-activated protein kinase 11): T180 (UniProt); Y182 (UniProt); PMID 20004242
- Mapk9 (mitogen-activated protein kinase 9): Y185 (UniProt); PMID 18034455
- Mapk8 (mitogen-activated protein kinase 8): Y185 (UniProt); PMID 11562351

Enzyme: MAP2K4
